# 22-Hydroxydocosahexaenoate
KEGG compound C20855
Also called: (4Z,7Z,10Z,13Z,16Z,19Z)-22-Hydroxydocosahexaenoic acid

Properties:
- Formula: C22H32O3
- Exact mass: 344.2351
- Mol weight: 344.49

Reactions:
- (4Z,7Z,10Z,13Z,16Z,19Z)-Docosahexaenoic acid + [Reduced NADPH---hemoprotein reductase] + Oxygen <=> 22-Hydroxydocosahexaenoate + [Oxidized NADPH---hemoprotein reductase] + H2O (R10795, EC 1.14.14.79, 1.14.13.199)

Cross-references:
- PubChem: 254741321
